DW13.3
Type: peptide

Targets:
1. Cav2.1 [Cacna1a] (channel blocker; pEC50 8.4; rat; PMID 9687583)
2. Cav2.2 [Cacna1b] (channel blocker, antagonist; pIC50 7.7-8.6; rat; PMID 9687583)
3. Cav2.3 [Cacna1e] (channel blocker, antagonist; pIC50 7.0; rat; PMID 9687583)